membrane dipeptidase
EC 3.4.13.19
Class: Hydrolases > Acting on peptide bonds (peptidases) > Dipeptidases
Also called: renal dipeptidase; dehydropeptidase I (DPH I); dipeptidase (ambiguous); aminodipeptidase; dipeptide hydrolase (ambiguous); dipeptidyl hydrolase (ambiguous); nonspecific dipeptidase; glycosyl-phosphatidylinositol-anchored renal dipeptidase; MDP

[Reaction]
* Hydrolysis of dipeptides

[Comment]
* A membrane-bound, zinc enzyme with broad specificity. Abundant in the kidney cortex. Inhibited by bestatin and cilastatin. Type example of peptidase family M19.

[Orthologs]
* membrane dipeptidase (DPEP, K01273): human DPEP1, DPEP2, DPEP3

[History]
* EC 3.4.13.19 created 1961 as EC 3.4.3.1 and EC 3.4.3.2, transferred 1972 to EC 3.4.13.1 and EC 3.4.13.2, transferred 1978 to EC 3.4.13.11, part transferred 1992 to EC 3.4.13.19, modified 2011

[References]
* Campbell BJ et al. The purification and properties of a particulate renal dipeptidase. Biochim Biophys Acta 118:371-86 (1966) PMID:5961612
* Campbell BJ. Renal dipeptidase. Methods Enzymol 19:722-729 (1970)
* Kropp H et al. Metabolism of thienamycin and related carbapenem antibiotics by the renal dipeptidase, dehydropeptidase. Antimicrob Agents Chemother 22:62-70 (1982) PMID:7125632
* Hooper NM et al. Characterization of the glycosyl-phosphatidylinositol-anchored human renal dipeptidase reveals that it is more extensively glycosylated than the pig enzyme. Biochem J 265:429-33 (1990) PMID:2137335
